# LATS2 (large tumor suppressor kinase 2)

Organism: Homo sapiens
Source: CollecTRI2
Regulator class: other regulator or complex
Content: signed links from curated resources and from text mining of abstracts (ExTRI2); counts in brackets are statements of an increase or a decrease

Repressed targets (1):
- VEPH1 (ventricular zone expressed PH domain containing 1): SIGNOR (0 up, 3 down); PMID 22055343
